Organism: Homo sapiens

Complexes listed under this subunit:
- HT_SC_Cluster343: ABCC4, ABCC5, ABCC9, CFTR, [this subunit], ABCC8, ABCC12, ABCC11 [Compleat]

Subunit: ATP5F1A